Pathway figure: Low-protein maternal diet during gestation affects the expression of key pancreatic Beta-cell genes and the methylation status of the regulatory region of the MafA gene in the offspring of Wistar rats
Paper: A low-protein maternal diet during gestation affects the expression of key pancreatic β-cell genes and the methylation status of the regulatory region of the MafA gene in the offspring of Wistar rats. Tonantzin C. Sosa-Larios, et al. Front Vet Sci. 2023;10:1138564. PMC10040775, F5
Candidate Homo sapiens genes, from OCR of the figure and alias matching: JUN, ATF3, PPARG, CAT, SLC2A1, EP300, INS, FGF2

Caption: Regulatory networks related to the insulin secretion signaling pathway and type 2 diabetes mellitus signaling, as predicted by QIAGEN's Ingenuity Pathway Analysis considering the studied genes: Ins, Insulin; Slc2a2, Solute carrier family 2 member 2 (also known as Glut2); Gck, Glucokinase; Pdx1, Pancreatic and duodenal homeobox 1; MafA, Musculoaponeurotic fibrosarcoma oncogene family A; Atf2, Activating transcription factor 2; NeuroD1, Neuronal differentiation 1. Molecules in the pathway showed in red had increased gene expression, whereas those in green had decreased gene expression. Solid lines indicate direct interactions between factors. Yellow lines indicate the participants in the canonical route of type 2 diabetes mellitus signaling, and blue lines indicate the insulin secretion signaling pathway.
